Causal activity model. Organism: Mus musculus.

1. heme transmembrane transporter activity, enabled by Slc48a1 [PMID 31571584]
   occurs in: macrophage [PMID 31571584]; spleen [PMID 31571584]
   part of: heme export from vacuole to cytoplasm (part of phagocytosis (part of heme metabolic process; input enucleate erythrocyte); starts from phagolysosome; ends in cytosol) [PMID 31571584]

2. activity of Hmox1 [PMID 31571584]
   occurs in: cytosol [PMID 31571584]
   is causally upstream of or within step 3 (heme catabolic process) [PMID 31571584]

3. heme catabolic process
   part of: heme metabolic process [PMID 31571584]

4. heme metabolic process
   is causally upstream of step 5 (erythrocyte differentiation) [PMID 31571584]

5. erythrocyte differentiation
   occurs in: bone marrow [PMID 31571584]

6. heme metabolic process
   is causally upstream of step 7 (erythrocyte differentiation) [PMID 31571584]

7. erythrocyte differentiation
   occurs in: bone marrow [PMID 31571584]

Gene products: Hmox1, Slc48a1

Model: enabled by Slc48a1 Mmus